A compound

## Properties
  Formula: C22H27NO2
  Exact mass: 337.2042
  Mol weight: 337.45

Name of this compound: Danazol
KEGG compound C06938

## Comment
  Same as: D00289

## Cross-references
  CAS: 17230-88-5
  PubChem: 9153
  PDB-CCD: QA1[PDBj]
